Pathway: hydrogen sulfide biosynthesis
Organism: Penicillium chrysogenum (Penicillium notatum)

Class: Sulfur metabolism

Sub-pathway: sulfite from sulfate
Step 1 of 3: Sulfate adenylyltransferase, gene met3, UniProt Q12650, EC 2.7.7.4
  sulfate + ATP + H(+) = adenosine 5'-phosphosulfate + diphosphate [RHEA:18133]
  Regulation: Allosterically inhibited by 3'-phosphoadenosine 5'-phosphosulfate (PAPS).
  Location: Cytoplasm
  Evidence for the pathway: by sequence model
Step 2 of 3: Adenylyl-sulfate kinase, UniProt Q12657, EC 2.7.1.25
  adenosine 5'-phosphosulfate + ATP = 3'-phosphoadenylyl sulfate + ADP + H(+) [RHEA:24152]
